Organism: Lactobacillus gasseri (strain ATCC 33323 / DSM 20243 / BCRC 14619 / CIP 102991 / JCM 1131 / KCTC 3163 / NCIMB 11718 / NCTC 13722 / AM63)

Member: N-acetylmuramic acid 6-phosphate etherase, gene murQ (LGAS_1857), UniProt Q040J1, EC 4.2.1.126
  N-acetyl-D-muramate 6-phosphate + H2O = N-acetyl-D-glucosamine 6-phosphate + (R)-lactate [RHEA:26410]
  Function: Specifically catalyzes the cleavage of the D-lactyl ether substituent of MurNAc 6-phosphate, producing GlcNAc 6-phosphate and D-lactate.
  Evidence for the pathway: by sequence model

Pathway: N-acetylmuramate degradation (amino-sugar metabolism) in Lactobacillus gasseri (strain ATCC 33323 / DSM 20243 / BCRC 14619 / CIP 102991 / JCM 1131 / KCTC 3163 / NCIMB 11718 / NCTC 13722 / AM63).
